# ROCK1

Organism: Rattus norvegicus
Source: iPTMnet
Note: the organism is that of the substrates

Substrates (phosphorylation sites) (2):
- Ppp1r12a (protein phosphatase 1, regulatory subunit 12A): T697 (UniProt); PMID 10579722
- Myl9 (myosin light chain 9): S20 (UniProt); PMID 8702756
